CMP-3-deoxy-D-manno-octulosonate biosynthesis in Burkholderia ambifaria (strain ATCC BAA-244 / DSM 16087 / CCUG 44356 / LMG 19182 / AMMD) (Burkholderia cepacia (strain AMMD))

Class: Nucleotide-sugar biosynthesis

Sub-pathway: CMP-3-deoxy-D-manno-octulosonate from 3-deoxy-D-manno-octulosonate and CTP
Step 1 of 1: 3-deoxy-manno-octulosonate cytidylyltransferase 1, gene kdsB1 (Bamb_2595), UniProt Q0BCH2, EC 2.7.7.38
  3-deoxy-alpha-D-manno-oct-2-ulosonate + CTP = CMP-3-deoxy-beta-D-manno-octulosonate + diphosphate [RHEA:23448]
  Location: Cytoplasm
  Evidence for the pathway: by sequence model
Step 1 of 1: 3-deoxy-manno-octulosonate cytidylyltransferase 2, gene kdsB2 (Bamb_6184), UniProt Q0B295, EC 2.7.7.38
  3-deoxy-alpha-D-manno-oct-2-ulosonate + CTP = CMP-3-deoxy-beta-D-manno-octulosonate + diphosphate [RHEA:23448]
  Location: Cytoplasm
  Function: Activates KDO (a required 8-carbon sugar) for incorporation into bacterial lipopolysaccharide in Gram-negative bacteria.
  Evidence for the pathway: by sequence model
